clomiphene
Type: synthetic organic, approved drug

Targets:
- Estrogen receptor-α [ESR1] (antagonist, selective; pKi 8.9; human)
- VRAC (channel blocker, non-selective; human)